SLC45A2: innate immunity interactions
Curated in InnateDB. Organism: Homo sapiens.

- SLC45A2 interacts with EGR1 (physical association; SLC45A2 dna). chromatin immunoprecipitation assay, prostate cancer cell line, PMID 19032775